Reaction catalysed:
- (2R,4S)-2,4-diaminopentanoate + NADP(+) + H2O = (2R)-2-amino-4-oxopentanoate + NH4(+) + NADPH + H(+)
- (2R,4S)-2,4-diaminopentanoate + NAD(+) + H2O = (2R)-2-amino-4-oxopentanoate + NH4(+) + NADH + H(+)
Rhea reactions: (2R,4S)-2,4-diaminopentanoate + NADP(+) + H2O = (2R)-2-amino-4-oxopentanoate + NH4(+) + NADPH + H(+) (RHEA:24192); (2R,4S)-2,4-diaminopentanoate + NAD(+) + H2O = (2R)-2-amino-4-oxopentanoate + NH4(+) + NADH + H(+) (RHEA:24196)

Swiss-Prot proteins (2 in 2 organisms):
- Acetoanaerobium sticklandii (strain ATCC 12662 / DSM 519 / JCM 1433 / CCUG 9281 / NCIMB 10654 / HF) (Clostridium sticklandii): ord (E3PY99)
- Petrotoga mobilis (strain DSM 10674 / SJ95): Pmob_1166 (A9BHL2)

This is EC 1.4.1.12, 2,4-diaminopentanoate dehydrogenase.
Class: Oxidoreductases (EC 1.-.-.-) > Acting on the CH-NH2 group of donors (EC 1.4.-.-) > With NAD(+) or NADP(+) as acceptor (EC 1.4.1.-)
Comments:
- Also acts, more slowly, on 2,5-diaminohexanoate forming 2-amino-5-oxohexanoate, which then cyclizes non-enzymically to 1-pyrroline-2-methyl-5-carboxylate.
- It has equal activity with NAD(+) and NADP(+) (cf. EC 1.4.1.26).
